Scn11a mouse PMID:18096591
GO-CAM causal activity model. Organism: Mus musculus.
Gene products: Scn11a

Activities:
1. activity of Scn11a [PMID 18096591]
   part of: sodium ion transmembrane transport [PMID 18096591]

2. activity of Scn11a [PMID 18096591]
   part of: G protein-coupled receptor signaling pathway [PMID 18096591]

3. activity of Scn11a [PMID 18096591]
   part of: response to toxic substance [PMID 18096591]